Farnesyl diphosphate biosynthesis in Homo sapiens (Human)

Class: Isoprenoid biosynthesis

Sub-pathway: farnesyl diphosphate from geranyl diphosphate and isopentenyl diphosphate
Step 1 of 1: Farnesyl pyrophosphate synthase, gene FDPS, UniProt P14324, EC 2.5.1.10, 2.5.1.1
  isopentenyl diphosphate + dimethylallyl diphosphate = (2E)-geranyl diphosphate + diphosphate [RHEA:22408] PMID:16684881
  isopentenyl diphosphate + (2E)-geranyl diphosphate = (2E,6E)-farnesyl diphosphate + diphosphate [RHEA:19361] PMID:16684881
  Cofactors: Mg(2+)
  Regulation: Inactivated by interferon-induced RSAD2. This inactivation may result of disruption of lipid rafts at the plasma membrane, and thus have an antiviral effect since many enveloped viruses need lipid rafts to bud efficiently out of the cell.
  Location: Cytoplasm
  Function: Key enzyme in isoprenoid biosynthesis which catalyzes the formation of farnesyl diphosphate (FPP), a precursor for several classes of essential metabolites including sterols, dolichols, carotenoids, and ubiquinones. FPP also serves as substrate for protein farnesylation and geranylgeranylation. Catalyzes the sequential condensation of isopentenyl pyrophosphate with the allylic pyrophosphates, dimethylallyl pyrophosphate, and then with the resultant geranylpyrophosphate to the ultimate product farnesyl pyrophosphate.
Step 1 of 1: Geranylgeranyl pyrophosphate synthase, gene GGPS1, UniProt O95749, EC 2.5.1.-, 2.5.1.1, 2.5.1.29, 2.5.1.10
  isopentenyl diphosphate + dimethylallyl diphosphate = (2E)-geranyl diphosphate + diphosphate [RHEA:22408] PMID:16698791
  isopentenyl diphosphate + (2E)-geranyl diphosphate = (2E,6E)-farnesyl diphosphate + diphosphate [RHEA:19361] PMID:16698791
  isopentenyl diphosphate + (2E,6E)-farnesyl diphosphate = (2E,6E,10E)-geranylgeranyl diphosphate + diphosphate [RHEA:17653] PMID:16698791
  Cofactors: Mg(2+)
  Regulation: Subject to product inhibition by geranylgeranyl diphosphate.
  Location: Cytoplasm. Cytoplasm, perinuclear region. Cytoplasm, myofibril, sarcomere, Z line
  Function: Catalyzes the trans-addition of the three molecules of IPP onto DMAPP to form geranylgeranyl pyrophosphate, an important precursor of carotenoids and geranylated proteins.
